A KEGG ortholog group

[Functional classification]
- KEGG Orthology (KO) > Not Included in Pathway or Brite > Unclassified: signaling and cellular processes > Signaling proteins

This ortholog is putative serine/threonine protein kinase.
KEGG ortholog K07176

[Cross-references]
- COG: COG2112
